10 reactions in ModelSEED biochemistry, ordered through shared intermediates.

1. rxn00127 | S-adenosyl-L-methionine carboxy-lyase [(5-deoxy-5-adenosyl)(3-aminopropyl)methylsulfonium-forming] | S-Adenosyl-L-methionine + H+ => CO2 + S-Adenosylmethioninamine | EC 4.1.1.50
2. rxn01406 | S-adenosylmethioninamine:putrescine 3-aminopropyltransferase | Putrescine + S-Adenosylmethioninamine => H+ + 5-Methylthioadenosine + Spermidine | EC 2.5.1.16
3. rxn01022 | S-methyl-5'-thioadenosine:phosphate S-methyl-5-thio-alpha-D-ribosyl-transferase | Phosphate + 5-Methylthioadenosine <=> Adenine + methylthioribose-1-phosphate | EC 2.4.2.28; dG'0 2.6 +/- 0.0 kcal/mol (openTECR)
4. rxn03057 | 5-Methylthio-5-deoxy-D-ribose-1-phosphate ketol-isomerase | methylthioribose-1-phosphate <=> methylthioribulose-1-phosphate | EC 5.3.1.23; dG'0 -0.8 +/- 0.6 kcal/mol (eQuilibrator)
5. rxn05104 | S-methyl-5-thio-D-ribulose-1-phosphate hydro-lyase | methylthioribulose-1-phosphate => H2O + 2,3-diketo5-methylthio-1-phosphopentane | EC 4.2.1.109; dG'0 -8.6 +/- 0.3 kcal/mol (eQuilibrator)
6. rxn05105 | 2,3-diketo-5-methylthiopentyl-1-phosphate keto---enol-isomerase | 2,3-diketo5-methylthio-1-phosphopentane <=> 2-Hydroxy-3-keto-5-methylthiopentenyl-1-phosphate | EC 3.1.3.77, 5.3.2.5; dG'0 3.6 +/- 0.2 kcal/mol (eQuilibrator)
7. rxn05106 | 2-hydroxy-5-(methylthio)-3-oxopent-1-enyl phosphate phosphohydrolase | H2O + 2-Hydroxy-3-keto-5-methylthiopentenyl-1-phosphate => Phosphate + 1,2-dihydroxy-3-keto-5-methylthiopentene | EC 3.1.3.77, 3.1.3.87; dG'0 -8.0 +/- 0.5 kcal/mol (eQuilibrator)
8. rxn05092 | 1,2-dihydroxy-5-(methylthio)pent-1-en-3-one:oxygen oxidoreductase (formate-forming) | O2 + 1,2-dihydroxy-3-keto-5-methylthiopentene => Formate + 2 H+ + 4-methylthio 2-oxobutyrate | EC 1.13.11.54
9. rxn41389 | unnamed reaction | L-Glutamine + 4-methylthio 2-oxobutyrate <=> L-Methionine + 2-Oxoglutaramate | EC 2.6.1.ag; dG'0 -0.7 +/- 0.8 kcal/mol (eQuilibrator)
10. rxn00126 | ATP:L-methionine S-adenosyltransferase | H2O + ATP + L-Methionine => Phosphate + PPi + S-Adenosyl-L-methionine | EC 2.5.1.6

These steps belong to the MetaCyc pathway L-methionine salvage cycle III.
Classes: L-methionine Salvage; L-methionine Biosynthesis; Proteinogenic Amino Acid Biosynthesis; Amino Acid Biosynthesis
Contains: S-adenosyl-L-methionine biosynthesis; S-methyl-5'-thioadenosine degradation II; S-methyl-5-thio-α-D-ribose 1-phosphate degradation I; spermidine biosynthesis I